Viral dsRNA:TLR3:TRIF:TBK1 Complex (Viral dsRNA:TLR3:TRIF:TBK1 Complex [cytosol])
Signalling relations curated in SPIKE. Organism: Homo sapiens.
Generated from Reactome Viral_dsRNA_TLR3_TRIF_TBK1_Complex__cytosol_1

- Complex with members: TBK1, Viral dsRNA:TLR3:TRIF complex